LPS lipid A biosynthesis in Thermotoga sp. (strain RQ2)

Class: Bacterial outer membrane biogenesis

Member: Bifunctional protein GlmU, gene glmU (TRQ2_1293), UniProt B1LBD9, EC 2.7.7.23, 2.3.1.157
  alpha-D-glucosamine 1-phosphate + acetyl-CoA = N-acetyl-alpha-D-glucosamine 1-phosphate + CoA + H(+) [RHEA:13725]
  N-acetyl-alpha-D-glucosamine 1-phosphate + UTP + H(+) = UDP-N-acetyl-alpha-D-glucosamine + diphosphate [RHEA:13509]
  Cofactors: Mg(2+)
  Location: Cytoplasm
  Evidence for the pathway: by sequence model
